Organism: Rhodobacterales
Source: RegPrecise 3
Regulator type: Transcription factor
Regulation mode: repressor
Genomes: Silicibacter TM1040 (18 genes); Sulfitobacter sp. EE-36 (4 genes); Roseovarius nubinhibens ISM (15 genes); Silicibacter pomeroyi DSS-3 (22 genes); Oceanicola batsensis HTCC2597 (5 genes); Rhodobacter sphaeroides 2.4.1 (7 genes); Jannaschia sp. CCS1 (24 genes); Loktanella vestfoldensis SKA53 (12 genes); Oceanicola granulosus HTCC2516 (14 genes); Roseobacter sp. MED193 (24 genes); Roseovarius sp. 217 (14 genes); Rhodobacterales bacterium HTCC2654 (14 genes); Paracoccus denitrificans PD1222 (3 genes)
Most common sites: ATTTGACCAACTGGTCAAAC, ATTTTACCAGTTGATAAAAA, GTTTGACCAGTTGGTCAAAT, ATTTTACCAATTGATAAAAT, TTTTGTCCTTTTGGTAAAAA, ATTTGACCATCCGATCAAAA

Regulated gene orthologs, most conserved first:
- pydC (Beta-ureidopropionase (EC 3.5.1.6)): 13 of 13 genomes (TM1040_1498, EE36_09058, ISM_13620, SPO1781, OB2597_04325, RSP_0184, Jann_2707, SKA53_10674, OG2516_10901, MED193_05519, ROS217_12311, RB2654_14955, Pden_1113)
- rutR (Transcriptional regulator RutR of pyrimidine catabolism, TetR family): 12 of 13 genomes (TM1040_1499, EE36_09053, ISM_13625, SPO1780, OB2597_04330, RSP_0186, Jann_2710, SKA53_10679, OG2516_10906, MED193_05524, ROS217_12316, RB2654_07801)
- pydX (Pyridine nucleotide-disulphide oxidoreductase associated with reductive pyrimidine catabolism): 12 of 13 genomes (TM1040_1501, EE36_09043, ISM_13640, SPO1776, OB2597_04355, RSP_0189, Jann_2713, SKA53_10689, OG2516_10926, MED193_05534, ROS217_06720, RB2654_14990)
- pydA (Dihydropyrimidine dehydrogenase [NADP+] (EC 1.3.1.2)): 11 of 13 genomes (TM1040_1500, EE36_09048, ISM_13635, SPO1777, OB2597_04345, RSP_0187, Jann_2712, SKA53_10684, OG2516_10921, MED193_05529, ROS217_06715)
- pydB (phenylhydantoinase): 10 of 13 genomes (TM1040_1497, ISM_13615, SPO1783, RSP_0183, Jann_2705, SKA53_10664, OG2516_10886, MED193_05514, ROS217_12306, Pden_1112)
- deoC (Deoxyribose-phosphate aldolase (EC 4.1.2.4)): 7 of 13 genomes (TM1040_0097, SPO3367, Jann_0789, SKA53_09929, OG2516_07892, MED193_12973, RB2654_10383)
- ald (Aldehyde dehydrogenase (EC 1.2.1.3)): 7 of 13 genomes (TM1040_0096, SPO3368, Jann_0786, SKA53_09934, OG2516_07897, MED193_12978, RB2654_10378)
- pytA (Pyrimidine ABC transporter, ATP-binding protein): 7 of 13 genomes (TM1040_1496, ISM_13605, Jann_2703, SKA53_10659, OG2516_10876, MED193_05509, ROS217_12301)
- pytB (Pyrimidine ABC transporter, permease protein 1): 7 of 13 genomes (TM1040_1495, ISM_13600, Jann_2701, SKA53_10654, OG2516_10871, MED193_05499, ROS217_12296)
- pytC (Pyrimidine ABC transporter, permease protein 2): 7 of 13 genomes (TM1040_1494, ISM_13595, Jann_2700, SKA53_10649, OG2516_10866, MED193_05489, ROS217_12291)
- pytD (Pyrimidine ABC transporter, substrate-binding protein): 6 of 13 genomes (ISM_13590, Jann_2699, SKA53_10644, OG2516_10861, MED193_05484, ROS217_12286)
- pytM (Predicted pyrimidine ABC transporter, substrate-binding protein): 5 of 13 genomes (ISM_11210, SPO2802, Jann_1305, MED193_17244, ROS217_10977)
- pytN (Predicted pyrimidine ABC transporter, ATP-binding protein): 5 of 13 genomes (ISM_11215, SPO2803, Jann_1303, MED193_17239, ROS217_10972)
- pytO (Predicted pyrimidine ABC transporter, permease protein 1): 5 of 13 genomes (ISM_11220, SPO2804, Jann_1302, MED193_17234, ROS217_10967)
- pytQ (Predicted pyrimidine ABC transporter, permease protein 2): 5 of 13 genomes (ISM_11225, SPO2805, Jann_1301, MED193_17229, ROS217_10962)
- codA (Cytosine deaminase (EC 3.5.4.1)): 5 of 13 genomes (ISM_11230, SPO2806, Jann_1306, MED193_17224, ROS217_10957)
- upp (Uracil phosphoribosyltransferase (EC 2.4.2.9)): 4 of 13 genomes (TM1040_1569, SPO2926, MED193_06029, RB2654_20838)
- pntD (Predicted nucleoside ABC transporter, substrate-binding protein): 4 of 13 genomes (TM1040_3094, SPO0379, MED193_10378, RB2654_20923)
- pntA (Predicted nucleoside ABC transporter, ATP-binding protein): 4 of 13 genomes (TM1040_3095, SPO0378, MED193_10388, RB2654_20928)
- pntB (Predicted nucleoside ABC transporter, permease protein 1): 4 of 13 genomes (TM1040_3096, SPO0377, MED193_10393, RB2654_20933)
- pntC (Predicted nucleoside ABC transporter, permease protein 2): 4 of 13 genomes (TM1040_3097, SPO0376, MED193_10398, RB2654_20938)
- cdd (Cytidine deaminase (EC 3.5.4.5)): 3 of 13 genomes (TM1040_1572, SPO2930, RB2654_20823)
- deoB (Phosphopentomutase (EC 5.4.2.7)): 3 of 13 genomes (TM1040_1570, SPO2928, RB2654_20828)
- deoA (Thymidine phosphorylase (EC 2.4.2.4)): 2 of 13 genomes (TM1040_1571, SPO2929)
- RSP_1242 (Predicted lyase): 2 of 13 genomes (ISM_13610, OG2516_10881)
- add (Adenosine deaminase (EC 3.5.4.4)): 2 of 13 genomes (SPO2927, RB2654_20833)
- RB2654_14945 (Hypothetical protein): 1 of 13 genomes (SPO1782)
- OB2597_04350 (Hypothetical protein): 1 of 13 genomes (OB2597_04350)
- RSP_0188 (DedA family integral membrane protein): 1 of 13 genomes (RSP_0188)
- Jann_0788 (Hypothetical protein): 1 of 13 genomes (Jann_0788)
- Jann_0787 (Hypothetical protein): 1 of 13 genomes (Jann_0787)
- amiC (Predicted amidase): 1 of 13 genomes (Jann_1304)
- praX (Omega-amino acid--pyruvate aminotransferase (EC 2.6.1.18)): 1 of 13 genomes (Jann_2709)
- Jann_2708 (Hypothetical protein): 1 of 13 genomes (Jann_2708)
- Jann_2706 (hypothetical protein): 1 of 13 genomes (Jann_2706)
- Jann_2704 (Hypothetical protein): 1 of 13 genomes (Jann_2704)
- Jann_2702 (Predicted N-acetyltransferase): 1 of 13 genomes (Jann_2702)
- SKA53_10669 (Hypothetical protein): 1 of 13 genomes (SKA53_10669)
- OG2516_10896 (Hypothetical protein): 1 of 13 genomes (OG2516_10896)
- OG2516_07987 (Conserved hypothetical protein): 1 of 13 genomes (MED193_10383)
- MED193_05504 (Hypothetical protein): 1 of 13 genomes (MED193_05504)
- MED193_05494 (Hypothetical protein): 1 of 13 genomes (MED193_05494)
- pydP (Pyrimidine permease in reductive pathway): 1 of 13 genomes (Pden_1111)

Regulog: RutR - Rhodobacterales
Biological process: Pyrimidine utilization
Effector: Uracil
Regulator family: TetR
